MAPK signaling pathway
A network pharmacology approach to determine the underlying mechanisms of action of Yishen Tongluo formula for the treatment of oligoasthenozoospermia. Yangdi Chen, et al. PLoS One. 2021;16(6):e0252906. PMC8216565, F9

The red rectangle represents the targets related to the core component-target-pathway network.

Text mining of the figure suggests these Homo sapiens genes: FAS, CD14, TRAF2, DAXX, APP, APMAP, FLNA, NLK, PROC, ELK1, ELL, MAX
Text mining of the figure suggests these Mus musculus genes: st, Fasl, Fas, Cd14, pl, Traf2, Daxx, Rep1, T2, Apk, App, ap, Apmap, Flna, Mp, Nlk, Proc, Ell, Max
